Reaction: FADH2 (MNXM1105762) + 3-methyl-2-butenal (MNXM1359) + adenine (MNXM168) + 2 H(+) (MNXM1) = FAD (MNXM1364149) + N(6)-dimethylallyladenine (MNXM727256) + H2O (WATER)
Mass and charge balanced.
Compounds:
- FADH2 (MNXM1105762; chebi:58307), C27H33N9O15P2, charge -2, SMILES CC1=CC2=C(C=C1C)N(C[C@H](O)[C@H](O)[C@H](O)COP(=O)([O-])OP(=O)([O-])OC[C@H]1O[C@@H](N3C=NC4=C3N=CN=C4N)[C@H](O)[C@@H]1O)C1=C(N2)C(=O)NC(=O)N1
- 3-methyl-2-butenal (MNXM1359; chebi:15825), C5H8O, charge 0, SMILES CC(C)=CC=O
- adenine (MNXM168; chebi:16708), C5H5N5, charge 0, SMILES NC1=C2N=CNC2=NC=N1
- H(+) (MNXM1; mnx:PROTON), H, charge 1, SMILES [H+]
- FAD (MNXM1364149; chebi:57692), C27H33N9O15P2, charge 0, SMILES CC1=CC2=C(C=C1C)N(C[C@H](O)[C@H](O)[C@H](O)COP(=O)(O)OP(=O)(O)OC[C@H]1O[C@@H](N3C=NC4=C3N=CN=C4N)[C@H](O)[C@@H]1O)C1=NC(=O)NC(=O)C1=N2
- N(6)-dimethylallyladenine (MNXM727256; chebi:17660), C10H13N5, charge 0, SMILES CC(C)=CCNC1=C2N=CNC2=NC=N1
- H2O (WATER; mnx:WATER), H2O, charge 0, SMILES [H]O[H]

The same reaction in each source database:
- MetaCyc: N6-dimethylallyladenine + FAD + H2O + H+ => 3-methylbut-2-enal + adenine + FADH2
- ModelSEED: H2O + FAD + N6-Dimethylallyladenine = Adenine + FADH2 + 3-Methylbut-2-enal

Names: RXN-4621.c; RXN-4621.r; RXN-4621.v; RXN-4621; reac_777; cytokinin dehydrogenase
EC numbers: 1.5.99; 1.5.99.-; 1.5.99.12 (cytokinin dehydrogenase)
Source identifiers: MetaCyc RXN-4621, ModelSEED rxn23963, ModelSEED rxn23964, ModelSEED rxn23965, ModelSEED rxn30844
MetaNetX MNXR121734
